NAGK (Homo sapiens): relations recorded in Recon X
These relations were computed from reaction records, so a cited paper may support only one of the underlying steps.

NAGK catalyses a step that follows the step catalysed by CHIT1 [PMID 10824116, 11085997]; ENGASE [PMID 10824116, 12114544]; GNE [PMID 10330343, 10431835, 11308027]; MANSC1 [PMID 10824116, 11085997]; RENBP [PMID 9990133, 10330343, 10431835, 10824116, 11308027, 11726282 and 3 more].
NAGK catalyses a step that precedes the step catalysed by AMDHD2 [PMID 10824116]; NANS [PMID 10330343, 10431835, 10749855, 11308027]; PGM3 [PMID 10824116, 11004509].
NAGK controls consumption of aldehydo-N-acetyl-D-glucosamine [PMID 10824116, 17010375, 21073341]; aldehydo-N-acetyl-D-mannosamine [PMID 10330343, 10431835, 11308027].
NAGK controls production of N-acetyl-D-glucosamine 6-phosphate(2-) [PMID 10824116, 17010375, 21073341]; N-acetyl-D-mannosamine 6-phosphate(2-) [PMID 10330343, 10431835, 11308027].